MOT1 (SGD:S000006003)
Organism: Saccharomyces cerevisiae S288C
Type: Gene Ontology causal activity model

Annotated activities:
- MOT1 has ATP hydrolysis activity [direct assay: PMID 9234740]
- MOT1 has DNA binding [direct assay: PMID 22298788]
- MOT1 has TBP-class protein binding; input SPT15 [physical interaction: PMID 8083216]
- MOT1 acts in regulation of transcription by RNA polymerase II [direct assay: PMID 9234740]
- MOT1 acts in nucleolar large rRNA transcription by RNA polymerase I [direct assay: PMID 17296733]
- MOT1 acts in regulation of RNA polymerase II transcription preinitiation complex assembly [mutant phenotype: PMID 21976730]
- MOT1 acts in rRNA processing [mutant phenotype: PMID 17296733]
- MOT1 acts in negative regulation of DNA-templated transcription [mutant phenotype: PMID 24459134]
- MOT1 has protein binding; input SPT16 [physical interaction: PMID 27226635]
Other statements:
- MOT1 (located in mitochondrion) [high throughput direct assay: PMID 14576278]
- MOT1 (located in nuclear chromosome) [direct assay: PMID 11880621]
- MOT1 (located in nucleus) [direct assay: PMID 21976730]